IL17RD
Organism: Homo sapiens
Protein name: Interleukin-17 receptor D

Ligands in cell-cell communication lists:
1. IL17A (Interleukin-17A): listed by ConnectomeDB2025; inferred from the human pair; PMID 31175175
2. TNFRSF1B (Tumor necrosis factor receptor superfamily member 1B): listed by ConnectomeDB2025; PMID 25378394